Curated chemical-gene interactions, Comparative Toxicogenomics Database
Organism: Homo sapiens

The compound results in increased expression of mRNA:
- CYP11A1, CYP11B1, CYP11B2, CYP17A1, CYP19A1, CYP21A2, HMGCR, HSD17B1, HSD3B2, STAR (PMID 25871633)

Effects on cell and tissue processes:
- the compound results in increased activation of adenylate cyclase activity, in Adrenal Cortex, Cell Line, Tumor (PMID 25871633)
- the compound results in increased cAMP biosynthetic process, in Adrenal Cortex, Cell Line, Tumor (PMID 25871633)
- the compound results in increased positive regulation of aldosterone biosynthetic process, in Adrenal Cortex, Cell Line, Tumor (PMID 25871633)
- the compound results in increased positive regulation of cortisol biosynthetic process, in Adrenal Cortex, Cell Line, Tumor (PMID 25871633)
- the compound results in increased positive regulation of estrogen biosynthetic process, in Adrenal Cortex, Cell Line, Tumor (PMID 25871633)
- the compound results in decreased testosterone biosynthetic process, in Adrenal Cortex, Cell Line, Tumor (PMID 25871633)

Compound: perflubron (MeSH C003072)
